6-Phospho-D-galactose (cpd00818) in ModelSEED biochemistry

formula C6H11O9P, charge -2, mass 259.0; SMILES O=P([O-])([O-])OC[C@H]1OC(O)[C@H](O)[C@@H](O)[C@H]1O; InChIKey NBSCHQHZLSJFNQ-SVZMEOIVSA-L

Synonyms: 6-O-phosphonato-D-galactopyranose; 6-phospho-alpha-D-galactose; D-Galactose 6-phosphate; D-galactopyranose 6-phosphate; D-galactopyranose-6-phosphate; D-galactose 6-phosphate; D-galactose-6-phosphate; a D-galactose 6-phosphate

KEGG C01113; MetaCyc CPD-1241, D-galactopyranose-6-phosphate, D-galactose-6-phosphate; ChEBI 91004; BiGG dgal6p

Formed in:
- H2O + Lactose-6-phosphate <=> beta-D-Glucose + 6-Phospho-D-galactose (rxn02332, EC 3.2.1.85)
- H2O + 6-Phospho-beta-D-galactoside <=> Alcohol + 6-Phospho-D-galactose (rxn06349, EC 3.2.1.85)
- H2O => beta-D-Glucose + 6-Phospho-D-galactose (rxn07047, EC 3.2.1.85)
- H2O + Lactose-6-phosphate <=> D-Glucose + 6-Phospho-D-galactose (rxn10852, EC 3.2.1.85)
- Phosphoenolpyruvate [inside] + Galactose [outside] => Pyruvate [inside] + 6-Phospho-D-galactose [inside] (rxn11342)
- H2O + 6-Phospho-b-D-galactosides <=> 6-Phospho-D-galactose + Alcohols (rxn18993, EC 3.2.1.85)
- H+ [inside] + Galactose [outside] + PTSH-PHOSPHORYLATED [inside] <=> 6-Phospho-D-galactose [inside] + Protein-Histidines [inside] (rxn41428, EC 2.7.1.204)
- H+ [inside] + alpha-D-Galactose [outside] + PTSH-PHOSPHORYLATED [inside] <=> 6-Phospho-D-galactose [inside] + Protein-Histidines [inside] (rxn45446)
- H+ [inside] + D-Galactose [outside] + PTSH-PHOSPHORYLATED [inside] <=> 6-Phospho-D-galactose [inside] + Protein-Histidines [inside] (rxn47590)
- H2O + a 6-phospho-beta-D-galactoside <=> Alcohol + 6-Phospho-D-galactose (rxn49633)
- Galactose [outside] + N(pros)-phospho-L-histidyl-[protein] [inside] <=> 6-Phospho-D-galactose [inside] + L-histidyl-[protein] [inside] (rxn52778)
Consumed in:
- 6-Phospho-D-galactose <=> D-Tagatose 6-phosphate (rxn02318, EC 5.3.1.26)
- 6-Phospho-D-galactose <=> 6-phospho-beta-D-galactose (rxn42835)
- NADP + 6-Phospho-D-galactose <=> NADPH + H+ + 6-phospho-D-galactono-1,5-lactone (rxn55189)
- NAD + 6-Phospho-D-galactose <=> NADH + H+ + 6-phospho-D-galactono-1,5-lactone (rxn55190)